RGM1 (SGD:S000004794)
Organism: Saccharomyces cerevisiae S288C
Type: Gene Ontology causal activity model

Annotated activities:
- RGM1 has DNA-binding transcription factor activity, RNA polymerase II-specific [PMID 1923755]
- RGM1 acts in positive regulation of transcription by RNA polymerase II [PMID 16880382]
- RGM1 has zinc ion binding [PMID 30358795]
Other statements:
- RGM1 (located in chromatin) [PMID 19372386]
- RGM1 (located in cytosol) [PMID 22932476]
- RGM1 (located in nucleus) [PMID 22932476]